# Thyroid cancer
KEGG reference pathway map05216
Class: Human Diseases > Cancer: specific types

Thyroid cancer is the most common endocrine malignancy and accounts for the majority of endocrine cancer- related deaths each year. More than 95% of thyroid carcinomas are derived from follicular cells. Their behavior varies from the indolent growing, well-differentiated papillary and follicular carcinomas (PTC and FTC, respectively) to the extremely aggressive undifferentiated carcinoma (UC). Somatic rearrangements of RET and TRK are almost exclusively found in PTC and may be found in early stages. The most distinctive molecular features of FTC are the prominence of aneuploidy and the high prevalence of RAS mutations and PAX8-PPAR{gamma} rearrangements. p53 seems to play a crucial role in the dedifferentiation process of thyroid carcinoma.

[Interactions and regulation]
RET/CCDC6/NCOA4 acts indirectly on HRAS/KRAS/NRAS.
HRAS/KRAS/NRAS activates BRAF.
BRAF activates MAP2K1/MAP2K2 by phosphorylation.
MAP2K1/MAP2K2 activates ERK by phosphorylation.
NTRK1 group (NTRK1, TPM3, TPR, TFG) acts indirectly on HRAS/KRAS/NRAS.
NR1C3/PAX8 binds RXRA/RXRB/RXRG.
TP53 has lost its interaction with CDKN1A, GADD45, BAX, BAK, DDB2 and POLK.
CTNNB1 dissociates from CDH1.
CTNNB1 activates TCF7 group (TCF7, TCF7L1, TCF7L2, LEF1).
TCF7 group induces expression of MYC and CCND1.

[Orthologs on the map]
catenin beta 1 (CTNNB1, K02105): human CTNNB1
apoptosis regulator BAX (BAX, K02159): human BAX
transcription factor 7 (TCF7, TCF-1, K02620): human TCF7
GTPase HRas (HRAS, K02833): human HRAS
neurotrophic tyrosine kinase receptor type 1 (NTRK1, TRKA, K03176) [EC 2.7.10.1]: human NTRK1
DNA polymerase kappa (POLK, K03511) [EC 2.7.7.7]: human POLK
B-Raf proto-oncogene serine/threonine-protein kinase (BRAF, K04365) [EC 2.7.11.1]: human BRAF
mitogen-activated protein kinase kinase 1 (MAP2K1, MEK1, K04368) [EC 2.7.12.2]: human MAP2K1
mitogen-activated protein kinase kinase 2 (MAP2K2, MEK2, K04369) [EC 2.7.12.2]: human MAP2K2
mitogen-activated protein kinase 1/3 (ERK, MAPK1_3, K04371) [EC 2.7.11.24]: human MAPK1, MAPK3; budding yeast FUS3, KSS1
Myc proto-oncogene protein (MYC, K04377): human MYC
growth arrest and DNA-damage-inducible protein (GADD45, K04402): human GADD45G, GADD45A, GADD45B
tumor protein p53 (TP53, P53, K04451): human TP53
transcription factor 7-like 1 (TCF7L1, K04490): human TCF7L1
transcription factor 7-like 2 (TCF7L2, K04491): human TCF7L2
lymphoid enhancer-binding factor 1 (LEF1, K04492): human LEF1
G1/S-specific cyclin-D1 (CCND1, K04503): human CCND1
proto-oncogene tyrosine-protein kinase Ret (RET, K05126) [EC 2.7.10.1]: human RET
cadherin 1, type 1, E-cadherin (CDH1, CDHE, K05689): human CDH1
cyclin-dependent kinase inhibitor 1A (CDKN1A, P21, K06625): human CDKN1A
GTPase KRas (KRAS, KRAS2, K07827): human KRAS; budding yeast RAS2, RAS1
GTPase NRas (NRAS, K07828): human NRAS
retinoid X receptor alpha (RXRA, NR2B1, K08524): human RXRA
retinoid X receptor beta (RXRB, NR2B2, K08525): human RXRB
retinoid X receptor gamma (RXRG, NR2B3, K08526): human RXRG
peroxisome proliferator-activated receptor gamma (NR1C3, PPARG, K08530): human PPARG
coiled-coil domain-containing protein 6 (CCDC6, PTC, K09288): human CCDC6
nuclear receptor coactivator 4 (NCOA4, PTC3, K09289): human NCOA4
tropomyosin 3 (TPM3, K09290): human TPM3
nucleoprotein TPR (TPR, MLP1, K09291): human TPR; budding yeast MLP2, MLP1
protein TFG (TFG, K09292): human TFG
paired box protein 8 (PAX8, K09293): human PAX8
DNA damage-binding protein 2 (DDB2, K10140): human DDB2
Bcl-2 homologous antagonist/killer (BAK, BAK1, K14021): human BAK1

[Network elements (human)]
RET fusion kinase to RAS-ERK signaling pathway (N00008)
TRK fusion kinase to RAS-ERK signaling pathway (N00009)
Mutation-activated KRAS/NRAS to ERK signaling pathway (N00012)
Mutation-activated BRAF to ERK signaling pathway (N00013)
CDH1-reduced expression to beta-catenin signaling pathway (N00061)
Mutation-inactivated TP53 to transcription (N00115)
PAX8-PPARG fusion to PPARG-mediated transcription (N00126)

[Diseases]
Thyroid cancer (H00032)

[Related pathways]
PPAR signaling pathway (map03320)
MAPK signaling pathway (map04010)
p53 signaling pathway (map04115)
Wnt signaling pathway (map04310)
Adherens junction (map04520)

[References]
Kondo T et al. Pathogenetic mechanisms in thyroid follicular-cell neoplasia. Nat Rev Cancer 6:292-306 (2006) doi:10.1038/nrc1836
Chiloeches A and Marais R. Is BRAF the Achilles' Heel of thyroid cancer? Clin Cancer Res 12:1661-4 (2006) doi:10.1158/1078-0432.CCR-06-0051
Reddi HV et al. The paired box-8/peroxisome proliferator-activated receptor-gamma oncogene in thyroid tumorigenesis. Endocrinology 148:932-5 (2007) doi:10.1210/en.2006-0926
Santoro M et al. RET/PTC activation in papillary thyroid carcinoma: European Journal of Endocrinology Prize Lecture. Eur J Endocrinol 155:645-653 (2006) doi:10.1530/eje.1.02289
Pierotti MA and Greco A. Oncogenic rearrangements of the NTRK1/NGF receptor. Cancer Lett 232:90-8 (2006) doi:10.1016/j.canlet.2005.07.043
Sobrinho-Simoes M et al. Molecular pathology of well-differentiated thyroid carcinomas. Virchows Arch 447:787-93 (2005) doi:10.1007/s00428-005-0065-5
Gimm O. Thyroid cancer. Cancer Lett 163:143-56 (2001) doi:10.1016/S0304-3835(00)00697-2
Williams D. Cancer after nuclear fallout: lessons from the Chernobyl accident. Nat Rev Cancer 2:543-9 (2002) doi:10.1038/nrc845
PubMed ids linked to this entry: 11165748, 12094241, 16189702, 16242838, 16551846, 16557281, 16946003, 17062879
